LRRC8A
Organism: Homo sapiens

Complexes listed under this subunit:
1. LRRC8A x6 [PDB; PDB:6djb, PDB:7xzh, PDB:5zsu]
2. LRRC8A-LRRC8E complex: LRRC8E, LRRC8A [CORUM; PMID 26824658]